Organism: Homo sapiens
Source: DIANA-TarBase

Experimentally supported targets (21):
ANKRD40, C19orf47, CAND1, CDK6, CLASP1, CPD, ELP2, ILRUN, INO80D, KDM6B, KIDINS220, KLF2, NR1D2, RB1, RBM22, RHOH, RPS6KA6, SPCS1, UBE4A, ZFAND3, ZNF431

microRNA: hsa-miR-3614-5p
